Schematic diagram of the disturbed metabolic pathway related to PM and Poria treatment based on the LPS model
Poria Attenuates Idiosyncratic Liver Injury Induced by Polygoni Multiflori Radix Praeparata. Dan Gao, et al. Front Pharmacol. 2016;7:386. PMC5067826, F10

Schematic diagram of the disturbed metabolic pathway related to PM and Poria treatment based on the LPS model. (↑) in red represents metabolite increase and (↓) in blue is metabolites reduce. The related metabolic pathway is marked in gray bold.

Automatic matches of the figure's words to Homo sapiens gene names (unchecked): IRF6
